N-(1-(2,3-dihydro(1,4)dioxin-5-yl)piperidi-4-yl)indan-2-ylamine
Cavia porcellus, Comparative Toxicogenomics Database, MeSH C478959

N-(1-(2,3-dihydro(1,4)dioxin-5-yl)piperidi-4-yl)indan-2-ylamine binds to protein:
- HTR1B (PMID 11888550)
